Ubiquinone biosynthesis pathway
4‐nitrobenzoate inhibits 4‐hydroxybenzoate polyprenyltransferase in malaria parasites and enhances atovaquone efficacy. Ignasi Bofill Verdaguer, et al. FEBS Lett. 2025 Oct 14;600(2). PMC12834005, F1

Ubiquinone biosynthesis pathway. Schematic representation of the ubiquinone biosynthetic pathway (brown), showing the chemical structures of precursors, intermediates, and UQ itself. The enzyme 4‐HPT (EC 2.5.1.39), the hypothetical target of 4‐NB in malaria parasites, is inside a brown box. Discontinuous lines represent multiple steps; red lines indicate drug inhibition. The chemical structure of 4‐NB is boxed, to indicate its inhibitor effect. The figure also shows UQ redox recycling in the mitochondrial electron transport chain (mtETC, green) and the chemical structure and molecular target of atovaquone. Abbreviations in the figure: Ubiquinone (UQ‐n) is the oxidized form of coenzyme Q with an isoprenoid side chain of length n, while ubiquinol (UQH2‐n) is its reduced form; PfCOQ2 refers to the P. falciparum 4‐hydroxybenzoate polyprenyltransferase enzyme; 4‐hydroxybenzoic acid (4‐HB) is a natural precursor of UQ, and 4‐nitrobenzoic acid (4‐NB) is a synthetic analog used as an inhibitor; dihydroorotate dehydrogenase (DHODH) is a key enzyme in the pyrimidine biosynthesis pathway involved in the mitochondrial electronic transport chain (mtETC)
